peptidyl-tRNA hydrolase
Rhea reaction RHEA:54448 (part 1 of 3)

Enzyme classification: EC 3.1.1.29, peptidyl-tRNA hydrolase
Equation: an N-acyl-L-alpha-aminoacyl-tRNA + H2O = an N-acyl-L-amino acid + a tRNA + H(+)
Left side:
- an N-acyl-L-alpha-aminoacyl-tRNA: GENERIC:13883; reactive part 3'-(N-acyl-L-alpha-aminoacyl)adenylyl 3'-end residue (CHEBI:138191)
- H2O [water]: CHEBI:15377; formula H2O, charge 0; SMILES O
Right side:
- an N-acyl-L-amino acid [N-acyl-L-α-amino acid anion]: CHEBI:59874; formula C3H2NO3R2, charge -1; SMILES [1*][C@H](NC([2*])=O)C(=O)[O-]
- a tRNA: GENERIC:10123; reactive part AMP 3'-end residue (CHEBI:78442)
- H(+) [hydron]: CHEBI:15378; formula H, charge 1; SMILES [H+]
Reaction SMILES (left to right): *C(=O)N[C@@H](*)C(=O)O[C@H]1[C@@H](O)[C@H](N2C=NC3=C2N=CN=C3N)O[C@@H]1COP(*)(=O)[O-].[H]O[H]>>[1*][C@H](NC([2*])=O)C(=O)[O-].*P(=O)([O-])OC[C@H]1O[C@@H](N2C=NC3=C(N)N=CN=C32)[C@H](O)[C@@H]1O.[H+]
Status: approved, chemically balanced.
Gene Ontology function: GO:0004045 peptidyl-tRNA hydrolase activity
Cross-references: EcoCyc AMINOCYL-TRNA-HYDROLASE-RXN; MetaCyc AMINOCYL-TRNA-HYDROLASE-RXN; KEGG R04238
General form of 1 reaction(s):
- N-acetylglycyl-tRNA(Gly) + H2O = N-acetylglycine + tRNA(Gly) + H(+) (RHEA:81979)

Enzymes curated in Swiss-Prot (781 proteins, 767 organisms):
- Escherichia coli (strain K12): pth, Peptidyl-tRNA hydrolase (P0A7D1; physiological direction left-to-right; experimental; PMID:1833189, PMID:22923517, PMID:4866985, PMID:4898482, PMID:9303320); arfB, Peptidyl-tRNA hydrolase ArfB (P40711; experimental; PMID:21051357, PMID:21418110)
- Homo sapiens (Human): MRPL58, Large ribosomal subunit protein mL62 (Q14197; physiological direction left-to-right; experimental; PMID:20186120); PTRHD1, Putative peptidyl-tRNA hydrolase PTRHD1 (Q6GMV3; curator inference); PTRH1, Peptidyl-tRNA hydrolase (Q86Y79; physiological direction left-to-right; experimental; PMID:30244831); PTRH2, Peptidyl-tRNA hydrolase 2, mitochondrial (Q9Y3E5; experimental; PMID:14660562)
- Klebsiella pneumoniae subsp. pneumoniae (strain ATCC 700721 / MGH 78578): pth, Peptidyl-tRNA hydrolase (A6TAP7; experimental; PMID:33068756)
- Mycobacterium tuberculosis (strain ATCC 25618 / H37Rv): pth, Peptidyl-tRNA hydrolase (P9WHN7; experimental; PMID:17516842)
- Saccharomyces cerevisiae (strain ATCC 204508 / S288c) (Baker's yeast): PTH2, Peptidyl-tRNA hydrolase 2 (P34222; experimental; PMID:12799450); PTH1, Peptidyl-tRNA hydrolase (P38876; experimental; PMID:12799450)
- Staphylococcus aureus: pth, Peptidyl-tRNA hydrolase (Q6YP15; experimental; PMID:11812233, PMID:12069408)
- Acholeplasma laidlawii (strain PG-8A): pth, Peptidyl-tRNA hydrolase (A9NE82; by sequence model)
- Acidiphilium cryptum (strain JF-5): pth, Peptidyl-tRNA hydrolase (A5FZ48; by sequence model)
- Acidithiobacillus ferrooxidans (strain ATCC 23270 / DSM 14882 / CIP 104768 / NCIMB 8455) (Ferrobacillus ferrooxidans (strain ATCC 23270)): pth, Peptidyl-tRNA hydrolase (B7J502; by sequence model)
- Acidithiobacillus ferrooxidans (strain ATCC 53993 / BNL-5-31) (Leptospirillum ferrooxidans (ATCC 53993)): pth, Peptidyl-tRNA hydrolase (B5EKJ0; by sequence model)
- Acidobacterium capsulatum (strain ATCC 51196 / DSM 11244 / BCRC 80197 / JCM 7670 / NBRC 15755 / NCIMB 13165 / 161): pth, Peptidyl-tRNA hydrolase (C1F905; by sequence model)
- Acidovorax ebreus (strain TPSY) (Diaphorobacter sp. (strain TPSY)): pth, Peptidyl-tRNA hydrolase (B9ME46; by sequence model)
- Acidovorax sp. (strain JS42): pth, Peptidyl-tRNA hydrolase (A1W4G0; by sequence model)
- Acinetobacter baumannii (strain AB0057): pth, Peptidyl-tRNA hydrolase (B7I7B5; by sequence model)
- Acinetobacter baumannii (strain AB307-0294): pth, Peptidyl-tRNA hydrolase (B7GYR0; by sequence model)
- Acinetobacter baumannii (strain ACICU): pth, Peptidyl-tRNA hydrolase (B2HUM2; by sequence model)
- Acinetobacter baumannii (strain AYE): pth, Peptidyl-tRNA hydrolase (B0V8G0; by sequence model)
- Acinetobacter baumannii (strain SDF): pth, Peptidyl-tRNA hydrolase (B0VTX2; by sequence model)
- Acinetobacter baylyi (strain ATCC 33305 / BD413 / ADP1): pth, Peptidyl-tRNA hydrolase (Q6F8I7; by sequence model)
- Actinobacillus pleuropneumoniae serotype 3 (strain JL03): pth, Peptidyl-tRNA hydrolase (B0BRJ2; by sequence model)
- Actinobacillus pleuropneumoniae serotype 5b (strain L20): pth, Peptidyl-tRNA hydrolase (A3MYA5; by sequence model)
- Actinobacillus pleuropneumoniae serotype 7 (strain AP76): pth, Peptidyl-tRNA hydrolase (B3GZM3; by sequence model)
- Actinobacillus succinogenes (strain ATCC 55618 / DSM 22257 / CCUG 43843 / 130Z): pth, Peptidyl-tRNA hydrolase (A6VP74; by sequence model)
- Aeromonas hydrophila subsp. hydrophila (strain ATCC 7966 / DSM 30187 / BCRC 13018 / CCUG 14551 / JCM 1027 / KCTC 2358 / NCIMB 9240 / NCTC 8049): pth, Peptidyl-tRNA hydrolase (A0KN04; by sequence model)
- Aeropyrum pernix (strain ATCC 700893 / DSM 11879 / JCM 9820 / NBRC 100138 / K1): pth, Peptidyl-tRNA hydrolase (Q9YBD6; by sequence model)
- Afipia carboxidovorans (strain ATCC 49405 / DSM 1227 / KCTC 32145 / OM5) (Oligotropha carboxidovorans): pth, Peptidyl-tRNA hydrolase (B6JIP3; by sequence model)
- Agathobacter rectalis (strain ATCC 33656 / DSM 3377 / JCM 17463 / KCTC 5835 / VPI 0990) (Eubacterium rectale): pth, Peptidyl-tRNA hydrolase (C4ZBV8; by sequence model)
- Agrobacterium fabrum (strain C58 / ATCC 33970) (Agrobacterium tumefaciens (strain C58)): pth, Peptidyl-tRNA hydrolase (Q8UD97; by sequence model)
- Ailuropoda melanoleuca (Giant panda): MRPL58, Large ribosomal subunit protein mL62 (D2HD32)
- Akkermansia muciniphila (strain ATCC BAA-835 / DSM 22959 / JCM 33894 / BCRC 81048 / CCUG 64013 / CIP 107961 / Muc): pth, Peptidyl-tRNA hydrolase (B2UPQ2; by sequence model)
- Albidiferax ferrireducens (strain ATCC BAA-621 / DSM 15236 / T118) (Rhodoferax ferrireducens): pth, Peptidyl-tRNA hydrolase (Q21XW1; by sequence model)
- Alcanivorax borkumensis (strain ATCC 700651 / DSM 11573 / NCIMB 13689 / SK2): pth, Peptidyl-tRNA hydrolase (Q0VS84; by sequence model)
- Aliarcobacter butzleri (strain RM4018) (Arcobacter butzleri): pth, Peptidyl-tRNA hydrolase (A8ESI0; by sequence model)
- Aliivibrio fischeri (strain MJ11) (Vibrio fischeri): pth, Peptidyl-tRNA hydrolase (B5FBW5; by sequence model)
- Aliivibrio salmonicida (strain LFI1238) (Vibrio salmonicida (strain LFI1238)): pth, Peptidyl-tRNA hydrolase (B6EHH0; by sequence model)
- Alkalilimnicola ehrlichii (strain ATCC BAA-1101 / DSM 17681 / MLHE-1): pth, Peptidyl-tRNA hydrolase (Q0ABZ7; by sequence model)
- Alkaliphilus metalliredigens (strain QYMF): pth, Peptidyl-tRNA hydrolase (A6TJM7; by sequence model)
- Alkaliphilus oremlandii (strain OhILAs) (Clostridium oremlandii (strain OhILAs)): pth, Peptidyl-tRNA hydrolase (A8MK43; by sequence model)
- Alteromonas mediterranea (strain DSM 17117 / CIP 110805 / LMG 28347 / Deep ecotype): pth, Peptidyl-tRNA hydrolase (B4RT72; by sequence model)
- Amoebophilus asiaticus (strain 5a2): pth, Peptidyl-tRNA hydrolase (B3ESC6; by sequence model)
- Anaeromyxobacter dehalogenans (strain 2CP-C): pth, Peptidyl-tRNA hydrolase (Q2IM62; by sequence model)
- Anaeromyxobacter dehalogenans (strain ATCC BAA-258 / DSM 21875 / 2CP-1): pth, Peptidyl-tRNA hydrolase (B8J804; by sequence model)
- Anaeromyxobacter sp. (strain Fw109-5): pth, Peptidyl-tRNA hydrolase (A7H6J5; by sequence model)
- Anaeromyxobacter sp. (strain K): pth, Peptidyl-tRNA hydrolase (B4ULC2; by sequence model)
- Anaplasma marginale (strain Florida): pth, Peptidyl-tRNA hydrolase (B9KHC6; by sequence model)
- Anaplasma marginale (strain St. Maries): pth, Peptidyl-tRNA hydrolase (Q5P9A6; by sequence model)
- Anaplasma phagocytophilum (strain HZ): pth, Peptidyl-tRNA hydrolase (Q2GII6; by sequence model)
- Aquifex aeolicus (strain VF5): pth, Peptidyl-tRNA hydrolase (O66677; by sequence model)
- Arabidopsis thaliana (Mouse-ear cress): At5g19830, Peptidyl-tRNA hydrolase, mitochondrial (Q6NLS8); At1g18440, Peptidyl-tRNA hydrolase, chloroplastic (Q8GW64)
- Archaeoglobus fulgidus (strain ATCC 49558 / DSM 4304 / JCM 9628 / NBRC 100126 / VC-16): pth, Peptidyl-tRNA hydrolase (O28185; by sequence model)
- Aromatoleum aromaticum (strain DSM 19018 / LMG 30748 / EbN1) (Azoarcus sp. (strain EbN1)): pth, Peptidyl-tRNA hydrolase (Q5P722; by sequence model)
- Arthrobacter sp. (strain FB24): pth, Peptidyl-tRNA hydrolase (A0JU94; by sequence model)
- Aster yellows witches'-broom phytoplasma (strain AYWB): pth, Peptidyl-tRNA hydrolase (Q2NIQ9; by sequence model)
- Azoarcus olearius: pth, Peptidyl-tRNA hydrolase (A1K3G5; by sequence model)
- Azobacteroides pseudotrichonymphae genomovar. CFP2: pth, Peptidyl-tRNA hydrolase (B6YQC2; by sequence model)
- Azorhizobium caulinodans (strain ATCC 43989 / DSM 5975 / JCM 20966 / LMG 6465 / NBRC 14845 / NCIMB 13405 / ORS 571): pth, Peptidyl-tRNA hydrolase (A8HS70; by sequence model)
- Azotobacter vinelandii (strain DJ / ATCC BAA-1303): pth, Peptidyl-tRNA hydrolase (C1DEV7; by sequence model)
- Bacillus anthracis: pth, Peptidyl-tRNA hydrolase (Q81VY9; by sequence model)
- Bacillus cereus (strain ATCC 10987 / NRS 248): pth, Peptidyl-tRNA hydrolase (Q73FF7; by sequence model)
- Bacillus cereus (strain ATCC 14579 / DSM 31 / CCUG 7414 / JCM 2152 / NBRC 15305 / NCIMB 9373 / NCTC 2599 / NRRL B-3711): pth, Peptidyl-tRNA hydrolase (Q81J96; by sequence model)
- Bacillus cereus (strain Q1): pth, Peptidyl-tRNA hydrolase (B9IZD4; by sequence model)
- Bacillus cereus (strain ZK / E33L): pth, Peptidyl-tRNA hydrolase (Q63HI2; by sequence model)
- Bacillus cytotoxicus (strain DSM 22905 / CIP 110041 / 391-98 / NVH 391-98): pth, Peptidyl-tRNA hydrolase (A7GJW3; by sequence model)
- Bacillus licheniformis (strain ATCC 14580 / DSM 13 / JCM 2505 / CCUG 7422 / NBRC 12200 / NCIMB 9375 / NCTC 10341 / NRRL NRS-1264 / Gibson 46): pth, Peptidyl-tRNA hydrolase (Q65PG8; by sequence model)
- Bacillus pumilus (strain SAFR-032): pth, Peptidyl-tRNA hydrolase (A8F920; by sequence model)
- Bacillus subtilis (strain 168): pth, Peptidyl-tRNA hydrolase (P37470; curator inference; PMID:12100553)
- Bacillus thuringiensis subsp. konkukian (strain 97-27): pth, Peptidyl-tRNA hydrolase (Q6HPW6; by sequence model)
- Bacillus velezensis (strain DSM 23117 / BGSC 10A6 / LMG 26770 / FZB42) (Bacillus amyloliquefaciens subsp. plantarum): pth, Peptidyl-tRNA hydrolase (A7Z0H6; by sequence model)
- Bacteroides fragilis (strain ATCC 25285 / DSM 2151 / CCUG 4856 / JCM 11019 / LMG 10263 / NCTC 9343 / Onslow / VPI 2553 / EN-2): pth, Peptidyl-tRNA hydrolase (Q5LG56; by sequence model)
- Bacteroides fragilis (strain YCH46): pth, Peptidyl-tRNA hydrolase (Q64X30; by sequence model)
- Bacteroides thetaiotaomicron (strain ATCC 29148 / DSM 2079 / JCM 5827 / CCUG 10774 / NCTC 10582 / VPI-5482 / E50): pth, Peptidyl-tRNA hydrolase (Q89YZ2; by sequence model)
- Bartonella bacilliformis (strain ATCC 35685 / KC583 / Herrer 020/F12,63): pth, Peptidyl-tRNA hydrolase (A1UTH5; by sequence model)
- Bartonella henselae (strain ATCC 49882 / DSM 28221 / CCUG 30454 / Houston 1) (Rochalimaea henselae): pth, Peptidyl-tRNA hydrolase (Q6G2L1; by sequence model)
- Bartonella quintana (strain Toulouse) (Rochalimaea quintana): pth, Peptidyl-tRNA hydrolase (Q6G0F9; by sequence model)
- Bartonella tribocorum (strain DSM 28219 / CCUG 45778 / CIP 105476 / IBS 506): pth, Peptidyl-tRNA hydrolase (A9IR82; by sequence model)
- Baumannia cicadellinicola subsp. Homalodisca coagulata: pth, Peptidyl-tRNA hydrolase (Q1LTH1; by sequence model)
- Bdellovibrio bacteriovorus (strain ATCC 15356 / DSM 50701 / NCIMB 9529 / HD100): pth, Peptidyl-tRNA hydrolase (Q6MJR3; by sequence model)
- Beijerinckia indica subsp. indica (strain ATCC 9039 / DSM 1715 / NCIMB 8712): pth, Peptidyl-tRNA hydrolase (B2IG63; by sequence model)
- Bifidobacterium adolescentis (strain ATCC 15703 / DSM 20083 / NCTC 11814 / E194a): pth, Peptidyl-tRNA hydrolase (A1A141; by sequence model)
- Bifidobacterium animalis subsp. lactis (strain AD011): pth, Peptidyl-tRNA hydrolase (B8DTI5; by sequence model)
- Bifidobacterium longum (strain DJO10A): pth, Peptidyl-tRNA hydrolase (B3DSV5; by sequence model)
- Bifidobacterium longum (strain NCC 2705): pth, Peptidyl-tRNA hydrolase (Q8G5I6; by sequence model)
- Bifidobacterium longum subsp. infantis (strain ATCC 15697 / DSM 20088 / JCM 1222 / NCTC 11817 / S12): pth, Peptidyl-tRNA hydrolase (B7GTK5; by sequence model)
- Bordetella avium (strain 197N): pth, Peptidyl-tRNA hydrolase (Q2KY99; by sequence model)
- Bordetella bronchiseptica (strain ATCC BAA-588 / NCTC 13252 / RB50) (Alcaligenes bronchisepticus): pth, Peptidyl-tRNA hydrolase (Q7WNY2; by sequence model)
- Bordetella parapertussis (strain 12822 / ATCC BAA-587 / NCTC 13253): pth, Peptidyl-tRNA hydrolase (Q7W179; by sequence model)
- Bordetella pertussis (strain Tohama I / ATCC BAA-589 / NCTC 13251): pth, Peptidyl-tRNA hydrolase (Q7VUH3; by sequence model)
- Bordetella petrii (strain ATCC BAA-461 / DSM 12804 / CCUG 43448 / CIP 107267 / Se-1111R): pth, Peptidyl-tRNA hydrolase (A9I6W1; by sequence model)
- Borrelia duttonii (strain Ly): pth, Peptidyl-tRNA hydrolase (B5RMX9; by sequence model)
- Borrelia garinii subsp. bavariensis (strain ATCC BAA-2496 / DSM 23469 / PBi) (Borreliella bavariensis): pth, Peptidyl-tRNA hydrolase (Q65ZY7; by sequence model)
- Borrelia hermsii (strain HS1 / DAH): pth, Peptidyl-tRNA hydrolase (B2S1C9; by sequence model)
- Borrelia recurrentis (strain A1): pth, Peptidyl-tRNA hydrolase (B5RQC4; by sequence model)
- Borrelia turicatae (strain 91E135): pth, Peptidyl-tRNA hydrolase (A1R0L0; by sequence model)
- Borreliella afzelii (strain PKo) (Borrelia afzelii): pth, Peptidyl-tRNA hydrolase (Q0SM65; by sequence model)
- Borreliella burgdorferi (strain ATCC 35210 / DSM 4680 / CIP 102532 / B31) (Borrelia burgdorferi): pth, Peptidyl-tRNA hydrolase (P47714; by sequence model)
- Borreliella burgdorferi (strain ZS7) (Borrelia burgdorferi): pth, Peptidyl-tRNA hydrolase (B7J0N3; by sequence model)
- Bos taurus (Bovine): PTRHD1, Putative peptidyl-tRNA hydrolase PTRHD1 (Q3SZ85; by similarity); MRPL58, Large ribosomal subunit protein mL62 (Q3T116); PTRH2, Peptidyl-tRNA hydrolase 2, mitochondrial (Q3ZBL5; by similarity)
- Bradyrhizobium diazoefficiens (strain JCM 10833 / BCRC 13528 / IAM 13628 / NBRC 14792 / USDA 110): pth, Peptidyl-tRNA hydrolase (Q89DJ9; by sequence model)
- Bradyrhizobium sp. (strain BTAi1 / ATCC BAA-1182): pth, Peptidyl-tRNA hydrolase (A5ECT2; by sequence model)
- Bradyrhizobium sp. (strain ORS 278): pth, Peptidyl-tRNA hydrolase (A4Z0I5; by sequence model)
- Brevibacillus brevis (strain 47 / JCM 6285 / NBRC 100599): pth, Peptidyl-tRNA hydrolase (C0ZHD7; by sequence model)
- Brucella abortus (strain 2308): pth, Peptidyl-tRNA hydrolase (Q2YLX5; by sequence model)
- Brucella abortus biovar 1 (strain 9-941): pth, Peptidyl-tRNA hydrolase (Q9AEQ5; by sequence model)
- Brucella canis (strain ATCC 23365 / NCTC 10854 / RM-666): pth, Peptidyl-tRNA hydrolase (A9M6K1; by sequence model)
- Brucella melitensis biotype 1 (strain ATCC 23456 / CCUG 17765 / NCTC 10094 / 16M): pth, Peptidyl-tRNA hydrolase (P65863; by sequence model)
- Brucella melitensis biotype 2 (strain ATCC 23457): pth, Peptidyl-tRNA hydrolase (C0REH2; by sequence model)
- Brucella ovis (strain ATCC 25840 / 63/290 / NCTC 10512): pth, Peptidyl-tRNA hydrolase (A5VRR6; by sequence model)
- Brucella suis (strain ATCC 23445 / NCTC 10510): pth, Peptidyl-tRNA hydrolase (B0CHX5; by sequence model)
- Brucella suis biovar 1 (strain 1330): pth, Peptidyl-tRNA hydrolase (P65864; by sequence model)
- Buchnera aphidicola subsp. Acyrthosiphon pisum (strain 5A): pth, Peptidyl-tRNA hydrolase (B8D8Y9; by sequence model)
- Buchnera aphidicola subsp. Acyrthosiphon pisum (strain APS) (Acyrthosiphon pisum symbiotic bacterium): pth, Peptidyl-tRNA hydrolase (P57287; by sequence model)
- Buchnera aphidicola subsp. Baizongia pistaciae (strain Bp): pth, Peptidyl-tRNA hydrolase (P59490; by sequence model)
- Buchnera aphidicola subsp. Cinara cedri (strain Cc): pth, Peptidyl-tRNA hydrolase (Q057V0; by sequence model)
- Buchnera aphidicola subsp. Schizaphis graminum (strain Sg): pth, Peptidyl-tRNA hydrolase (Q8K9V3; by sequence model)
- Burkholderia ambifaria (strain ATCC BAA-244 / DSM 16087 / CCUG 44356 / LMG 19182 / AMMD) (Burkholderia cepacia (strain AMMD)): pth, Peptidyl-tRNA hydrolase (Q0BBQ3; by sequence model)
- Burkholderia ambifaria (strain MC40-6): pth, Peptidyl-tRNA hydrolase (B1YN54; by sequence model)
- Burkholderia cenocepacia (strain ATCC BAA-245 / DSM 16553 / LMG 16656 / NCTC 13227 / J2315 / CF5610) (Burkholderia cepacia (strain J2315)): pth, Peptidyl-tRNA hydrolase (B4EAR1; by sequence model)
- Burkholderia cenocepacia (strain HI2424): pth, Peptidyl-tRNA hydrolase (A0KAM7; by sequence model)
- Burkholderia lata (strain ATCC 17760 / DSM 23089 / LMG 22485 / NCIMB 9086 / R18194 / 383): pth, Peptidyl-tRNA hydrolase (Q39CT8; by sequence model)
- Burkholderia mallei (strain ATCC 23344): pth, Peptidyl-tRNA hydrolase (Q62FC1; by sequence model)
- Burkholderia mallei (strain NCTC 10229): pth, Peptidyl-tRNA hydrolase (A2S6B4; by sequence model)
- Burkholderia mallei (strain NCTC 10247): pth, Peptidyl-tRNA hydrolase (A3MQB3; by sequence model)
- Burkholderia mallei (strain SAVP1): pth, Peptidyl-tRNA hydrolase (A1UZN8; by sequence model)
- Burkholderia multivorans (strain ATCC 17616 / 249): pth, Peptidyl-tRNA hydrolase (A9AEY6; by sequence model)
- Burkholderia orbicola (strain AU 1054): pth, Peptidyl-tRNA hydrolase (Q1BTG4; by sequence model)
- Burkholderia orbicola (strain MC0-3): pth, Peptidyl-tRNA hydrolase (B1JYQ1; by sequence model)
- Burkholderia pseudomallei (strain 1106a): pth, Peptidyl-tRNA hydrolase (A3NR95; by sequence model)
- Burkholderia pseudomallei (strain 1710b): pth, Peptidyl-tRNA hydrolase (Q3JW88; by sequence model)
- Burkholderia pseudomallei (strain 668): pth, Peptidyl-tRNA hydrolase (A3N5J9; by sequence model)
- Burkholderia pseudomallei (strain K96243): pth, Peptidyl-tRNA hydrolase (Q63XM0; by sequence model)
- Burkholderia thailandensis (strain ATCC 700388 / DSM 13276 / CCUG 48851 / CIP 106301 / E264): pth, Peptidyl-tRNA hydrolase (Q2T1B9; by sequence model)
- Caenorhabditis elegans: C24G6.8, Probable peptidyl-tRNA hydrolase 2 (O76387)
- Caldanaerobacter subterraneus subsp. tengcongensis (strain DSM 15242 / JCM 11007 / NBRC 100824 / MB4) (Thermoanaerobacter tengcongensis): pth, Peptidyl-tRNA hydrolase (Q8R757; by sequence model)
- Caldicellulosiruptor bescii (strain ATCC BAA-1888 / DSM 6725 / KCTC 15123 / Z-1320) (Anaerocellum thermophilum): pth, Peptidyl-tRNA hydrolase (B9MPK0; by sequence model)
- Caldicellulosiruptor saccharolyticus (strain ATCC 43494 / DSM 8903 / Tp8T 6331): pth, Peptidyl-tRNA hydrolase (A4XIS3; by sequence model)
- Caldivirga maquilingensis (strain ATCC 700844 / DSM 13496 / JCM 10307 / IC-167): pth, Peptidyl-tRNA hydrolase (A8MBW8; by sequence model)
- Campylobacter concisus (strain 13826): pth, Peptidyl-tRNA hydrolase (A7ZCE9; by sequence model)
- Campylobacter curvus (strain 525.92): pth, Peptidyl-tRNA hydrolase (A7H088; by sequence model)
- Campylobacter fetus subsp. fetus (strain 82-40): pth, Peptidyl-tRNA hydrolase (A0RMV6; by sequence model)
- Campylobacter hominis (strain ATCC BAA-381 / DSM 21671 / CCUG 45161 / LMG 19568 / NCTC 13146 / CH001A): pth, Peptidyl-tRNA hydrolase (A7I2W3; by sequence model)
- Campylobacter jejuni (strain RM1221): pth, Peptidyl-tRNA hydrolase (Q5HWF9; by sequence model)
- Campylobacter jejuni subsp. doylei (strain ATCC BAA-1458 / RM4099 / 269.97): pth, Peptidyl-tRNA hydrolase (A7H563; by sequence model)
- Campylobacter jejuni subsp. jejuni serotype O:2 (strain ATCC 700819 / NCTC 11168): pth, Peptidyl-tRNA hydrolase (Q9PII7; by sequence model)
- Campylobacter jejuni subsp. jejuni serotype O:23/36 (strain 81-176): pth, Peptidyl-tRNA hydrolase (A1VY31; by sequence model)
- Campylobacter jejuni subsp. jejuni serotype O:6 (strain 81116 / NCTC 11828): pth, Peptidyl-tRNA hydrolase (A8FKA1; by sequence model)
- Campylobacter lari (strain RM2100 / D67 / ATCC BAA-1060): pth, Peptidyl-tRNA hydrolase (B9KDP1; by sequence model)
- Carboxydothermus hydrogenoformans (strain ATCC BAA-161 / DSM 6008 / Z-2901): pth, Peptidyl-tRNA hydrolase (Q9F8Q3; by sequence model)
- Caulobacter vibrioides (strain ATCC 19089 / CIP 103742 / CB 15) (Caulobacter crescentus): pth, Peptidyl-tRNA hydrolase (Q9AAV9; by sequence model)
- Caulobacter vibrioides (strain NA1000 / CB15N) (Caulobacter crescentus): pth, Peptidyl-tRNA hydrolase (B8GZU8; by sequence model)
- Cereibacter sphaeroides (strain ATCC 17023 / DSM 158 / JCM 6121 / CCUG 31486 / LMG 2827 / NBRC 12203 / NCIMB 8253 / ATH 2.4.1.) (Rhodobacter sphaeroides): pth, Peptidyl-tRNA hydrolase (Q3IZN0; by sequence model)
- Cereibacter sphaeroides (strain ATCC 17025 / ATH 2.4.3) (Rhodobacter sphaeroides): pth, Peptidyl-tRNA hydrolase (A4WPE4; by sequence model)
- Cereibacter sphaeroides (strain ATCC 17029 / ATH 2.4.9) (Rhodobacter sphaeroides): pth, Peptidyl-tRNA hydrolase (A3PML9; by sequence model)
- Cereibacter sphaeroides (strain KD131 / KCTC 12085) (Rhodobacter sphaeroides): pth, Peptidyl-tRNA hydrolase (B9KMG1; by sequence model)
- Chelativorans sp. (strain BNC1): pth, Peptidyl-tRNA hydrolase (Q11GC5; by sequence model)
- Chlamydia abortus (strain DSM 27085 / S26/3) (Chlamydophila abortus): pth, Peptidyl-tRNA hydrolase (Q5L564; by sequence model)
- Chlamydia caviae (strain ATCC VR-813 / DSM 19441 / 03DC25 / GPIC) (Chlamydophila caviae): pth, Peptidyl-tRNA hydrolase (Q821W6; by sequence model)
- Chlamydia felis (strain Fe/C-56) (Chlamydophila felis): pth, Peptidyl-tRNA hydrolase (Q255S1; by sequence model)
- Chlamydia muridarum (strain MoPn / Nigg): pth, Peptidyl-tRNA hydrolase (P49607; by sequence model)
- Chlamydia pneumoniae (Chlamydophila pneumoniae): pth, Peptidyl-tRNA hydrolase (Q9Z6V6; by sequence model)
- Chlamydia trachomatis serovar A (strain ATCC VR-571B / DSM 19440 / HAR-13): pth, Peptidyl-tRNA hydrolase (Q3KKP1; by sequence model)
- Chlamydia trachomatis serovar D (strain ATCC VR-885 / DSM 19411 / UW-3/Cx): pth, Peptidyl-tRNA hydrolase (O84806; by sequence model)
- Chlamydia trachomatis serovar L2 (strain ATCC VR-902B / DSM 19102 / 434/Bu): pth, Peptidyl-tRNA hydrolase (B0B927; by sequence model)
- Chlamydia trachomatis serovar L2b (strain UCH-1/proctitis): pth, Peptidyl-tRNA hydrolase (B0BAQ6; by sequence model)
- Chlorobaculum parvum (strain DSM 263 / NCIMB 8327) (Chlorobium vibrioforme subsp. thiosulfatophilum): pth, Peptidyl-tRNA hydrolase (B3QP08; by sequence model)
- Chlorobaculum tepidum (strain ATCC 49652 / DSM 12025 / NBRC 103806 / TLS) (Chlorobium tepidum): pth, Peptidyl-tRNA hydrolase (Q8KD05; by sequence model)
- Chlorobium chlorochromatii (strain CaD3): pth, Peptidyl-tRNA hydrolase (Q3ARM4; by sequence model)
- Chlorobium limicola (strain DSM 245 / NBRC 103803 / 6330): pth, Peptidyl-tRNA hydrolase (B3ECG5; by sequence model)
- Chlorobium luteolum (strain DSM 273 / BCRC 81028 / 2530) (Pelodictyon luteolum): pth, Peptidyl-tRNA hydrolase (Q3B3L6; by sequence model)
- Chlorobium phaeobacteroides (strain BS1): pth, Peptidyl-tRNA hydrolase (B3EQK4; by sequence model)
- Chlorobium phaeobacteroides (strain DSM 266 / SMG 266 / 2430): pth, Peptidyl-tRNA hydrolase (A1BGB1; by sequence model)
- Chlorobium phaeovibrioides (strain DSM 265 / 1930) (Prosthecochloris vibrioformis (strain DSM 265)): pth, Peptidyl-tRNA hydrolase (A4SE63; by sequence model)
- Chloroflexus aggregans (strain MD-66 / DSM 9485): pth, Peptidyl-tRNA hydrolase (B8G3X3; by sequence model)
- Chloroflexus aurantiacus (strain ATCC 29364 / DSM 637 / Y-400-fl): pth, Peptidyl-tRNA hydrolase (B9LE93; by sequence model)
- Chloroflexus aurantiacus (strain ATCC 29366 / DSM 635 / J-10-fl): pth, Peptidyl-tRNA hydrolase (A9WBS1; by sequence model)
- Chromobacterium violaceum (strain ATCC 12472 / DSM 30191 / JCM 1249 / CCUG 213 / NBRC 12614 / NCIMB 9131 / NCTC 9757 / MK): pth, Peptidyl-tRNA hydrolase (Q7NQT1; by sequence model)
- Chromohalobacter israelensis (strain ATCC BAA-138 / DSM 3043 / CIP 106854 / NCIMB 13768 / 1H11) (Chromohalobacter salexigens): pth, Peptidyl-tRNA hydrolase (Q1QXD3; by sequence model)
- Citrifermentans bemidjiense (strain ATCC BAA-1014 / DSM 16622 / JCM 12645 / Bem) (Geobacter bemidjiensis): pth, Peptidyl-tRNA hydrolase (B5EHX1; by sequence model)
- Citrobacter koseri (strain ATCC BAA-895 / CDC 4225-83 / SGSC4696): pth, Peptidyl-tRNA hydrolase (A8AFY6; by sequence model)
- Clostridioides difficile (strain 630) (Peptoclostridium difficile): pth, Peptidyl-tRNA hydrolase (Q181A2; by sequence model)
- Clostridium acetobutylicum (strain ATCC 824 / DSM 792 / JCM 1419 / IAM 19013 / LMG 5710 / NBRC 13948 / NRRL B-527 / VKM B-1787 / 2291 / W): pth, Peptidyl-tRNA hydrolase (Q97E97; by sequence model)
- Clostridium beijerinckii (strain ATCC 51743 / NCIMB 8052) (Clostridium acetobutylicum): pth, Peptidyl-tRNA hydrolase (A6LPJ5; by sequence model)
- Clostridium botulinum (strain 657 / Type Ba4): pth, Peptidyl-tRNA hydrolase (C3KW96; by sequence model)
- Clostridium botulinum (strain ATCC 19397 / Type A): pth, Peptidyl-tRNA hydrolase (A7FPJ7; by sequence model)
- Clostridium botulinum (strain Alaska E43 / Type E3): pth, Peptidyl-tRNA hydrolase (B2UXS9; by sequence model)
- Clostridium botulinum (strain Eklund 17B / Type B): pth, Peptidyl-tRNA hydrolase (B2TI10; by sequence model)
- Clostridium botulinum (strain Hall / ATCC 3502 / NCTC 13319 / Type A): pth, Peptidyl-tRNA hydrolase (A5I7R5; by sequence model)
- Clostridium botulinum (strain Kyoto / Type A2): pth, Peptidyl-tRNA hydrolase (C1FNE6; by sequence model)
- Clostridium botulinum (strain Langeland / NCTC 10281 / Type F): pth, Peptidyl-tRNA hydrolase (A7GJD4; by sequence model)
- Clostridium botulinum (strain Loch Maree / Type A3): pth, Peptidyl-tRNA hydrolase (B1KTE2; by sequence model)
- Clostridium botulinum (strain Okra / Type B1): pth, Peptidyl-tRNA hydrolase (B1IGZ7; by sequence model)
- Clostridium kluyveri (strain ATCC 8527 / DSM 555 / NBRC 12016 / NCIMB 10680 / K1): pth, Peptidyl-tRNA hydrolase (A5N4J0; by sequence model)
- Clostridium kluyveri (strain NBRC 12016): pth, Peptidyl-tRNA hydrolase (B9DY52; by sequence model)
- Clostridium novyi (strain NT): pth, Peptidyl-tRNA hydrolase (A0PXL3; by sequence model)
- Clostridium perfringens (strain 13 / Type A): pth, Peptidyl-tRNA hydrolase (Q8XHJ8; by sequence model)
- Clostridium perfringens (strain ATCC 13124 / DSM 756 / JCM 1290 / NCIMB 6125 / NCTC 8237 / Type A): pth, Peptidyl-tRNA hydrolase (Q0TMG7; by sequence model)
- Clostridium perfringens (strain SM101 / Type A): pth, Peptidyl-tRNA hydrolase (Q0SQ66; by sequence model)
- Clostridium tetani (strain Massachusetts / E88): pth, Peptidyl-tRNA hydrolase (Q899I4; by sequence model)
- Colwellia psychrerythraea (strain 34H / ATCC BAA-681) (Vibrio psychroerythus): pth, Peptidyl-tRNA hydrolase (Q47Y87; by sequence model)
- Coprothermobacter proteolyticus (strain ATCC 35245 / DSM 5265 / OCM 4 / BT): pth, Peptidyl-tRNA hydrolase (B5Y8L1; by sequence model)
- Corynebacterium diphtheriae (strain ATCC 700971 / NCTC 13129 / Biotype gravis): pth, Peptidyl-tRNA hydrolase (Q6NI78; by sequence model)
- Corynebacterium efficiens (strain DSM 44549 / YS-314 / AJ 12310 / JCM 11189 / NBRC 100395): pth, Peptidyl-tRNA hydrolase (Q8FQV6; by sequence model)
- Corynebacterium glutamicum (strain ATCC 13032 / DSM 20300 / JCM 1318 / BCRC 11384 / CCUG 27702 / LMG 3730 / NBRC 12168 / NCIMB 10025 / NRRL B-2784 / 534): pth1, Peptidyl-tRNA hydrolase 1 (Q8NRV3; by sequence model); pth1, Peptidyl-tRNA hydrolase 2 (Q8NRV6; by sequence model)
- Corynebacterium jeikeium (strain K411): pth2, Peptidyl-tRNA hydrolase 2 (Q4JU38; by sequence model); pth1, Peptidyl-tRNA hydrolase 1 (Q4JU39; by sequence model)
- Coxiella burnetii (strain CbuG_Q212) (Coxiella burnetii (strain Q212)): pth, Peptidyl-tRNA hydrolase (B6J330; by sequence model)
- Coxiella burnetii (strain CbuK_Q154) (Coxiella burnetii (strain Q154)): pth, Peptidyl-tRNA hydrolase (B6J9D9; by sequence model)
- Coxiella burnetii (strain Dugway 5J108-111): pth, Peptidyl-tRNA hydrolase (A9KF13; by sequence model)
- Coxiella burnetii (strain RSA 331 / Henzerling II): pth, Peptidyl-tRNA hydrolase (A9NAT7; by sequence model)
- Coxiella burnetii (strain RSA 493 / Nine Mile phase I): pth, Peptidyl-tRNA hydrolase (Q83AP0; by sequence model)
- Cronobacter sakazakii (strain ATCC BAA-894) (Enterobacter sakazakii): pth, Peptidyl-tRNA hydrolase (A7MNK0; by sequence model)
- Cupriavidus metallidurans (strain ATCC 43123 / DSM 2839 / NBRC 102507 / CH34) (Ralstonia metallidurans): pth, Peptidyl-tRNA hydrolase (Q1LRQ3; by sequence model)
- Cupriavidus necator (strain ATCC 17699 / DSM 428 / KCTC 22496 / NCIMB 10442 / H16 / Stanier 337) (Ralstonia eutropha): pth, Peptidyl-tRNA hydrolase (Q0KEQ0; by sequence model)
- Cupriavidus pinatubonensis (strain JMP 134 / LMG 1197) (Cupriavidus necator (strain JMP 134)): pth, Peptidyl-tRNA hydrolase (Q476G1; by sequence model)
- Cupriavidus taiwanensis (strain DSM 17343 / BCRC 17206 / CCUG 44338 / CIP 107171 / LMG 19424 / R1) (Ralstonia taiwanensis (strain LMG 19424)): pth, Peptidyl-tRNA hydrolase (B2AGT6; by sequence model)
- Cutibacterium acnes (strain DSM 16379 / KPA171202) (Propionibacterium acnes): pth, Peptidyl-tRNA hydrolase (Q6AAC7; by sequence model)
- Cytophaga hutchinsonii (strain ATCC 33406 / DSM 1761 / CIP 103989 / NBRC 15051 / NCIMB 9469 / D465): pth, Peptidyl-tRNA hydrolase (Q11RT7; by sequence model)
- Dechloromonas aromatica (strain RCB): pth, Peptidyl-tRNA hydrolase (Q479M0; by sequence model)
- Dehalococcoides mccartyi (strain ATCC BAA-2100 / JCM 16839 / KCTC 5957 / BAV1): pth, Peptidyl-tRNA hydrolase (A5FRL3; by sequence model)
- Dehalococcoides mccartyi (strain ATCC BAA-2266 / KCTC 15142 / 195) (Dehalococcoides ethenogenes (strain 195)): pth, Peptidyl-tRNA hydrolase (Q3Z8W2; by sequence model)
- Dehalococcoides mccartyi (strain CBDB1): pth, Peptidyl-tRNA hydrolase (Q3ZX09; by sequence model)
- Deinococcus deserti (strain DSM 17065 / CIP 109153 / LMG 22923 / VCD115): pth, Peptidyl-tRNA hydrolase (C1CXT2; by sequence model)
- Deinococcus geothermalis (strain DSM 11300 / CIP 105573 / AG-3a): pth, Peptidyl-tRNA hydrolase (Q1IWN4; by sequence model)
- Deinococcus radiodurans (strain ATCC 13939 / DSM 20539 / JCM 16871 / CCUG 27074 / LMG 4051 / NBRC 15346 / NCIMB 9279 / VKM B-1422 / R1): pth, Peptidyl-tRNA hydrolase (Q9RRW3; by sequence model)
- Delftia acidovorans (strain DSM 14801 / SPH-1): pth, Peptidyl-tRNA hydrolase (A9BP19; by sequence model)
- Desulfitobacterium hafniense (strain DSM 10664 / DCB-2): pth, Peptidyl-tRNA hydrolase (B8FZA5; by sequence model)
- Desulfitobacterium hafniense (strain Y51): pth, Peptidyl-tRNA hydrolase (Q251S4; by sequence model)
- Desulforamulus reducens (strain ATCC BAA-1160 / DSM 100696 / MI-1) (Desulfotomaculum reducens): pth, Peptidyl-tRNA hydrolase (A4J0Q6; by sequence model)
- Desulforudis audaxviator (strain MP104C): pth, Peptidyl-tRNA hydrolase (B1I197; by sequence model)
- Desulfotalea psychrophila (strain LSv54 / DSM 12343): pth, Peptidyl-tRNA hydrolase (Q6AJL9; by sequence model)
- Desulfovibrio desulfuricans (strain ATCC 27774 / DSM 6949 / MB): pth, Peptidyl-tRNA hydrolase (B8J0S9; by sequence model)
- Dichelobacter nodosus (strain VCS1703A): pth, Peptidyl-tRNA hydrolase (A5EWU9; by sequence model)
- Dictyostelium discoideum (Social amoeba): pth2, Probable peptidyl-tRNA hydrolase 2 (Q54ZD0)
- Dinoroseobacter shibae (strain DSM 16493 / NCIMB 14021 / DFL 12): pth, Peptidyl-tRNA hydrolase (A8LRY5; by sequence model)
- Drosophila melanogaster (Fruit fly): CG1307, Probable peptidyl-tRNA hydrolase 2 (O97067)
- Ectopseudomonas mendocina (strain ymp) (Pseudomonas mendocina): pth, Peptidyl-tRNA hydrolase (A4XR54; by sequence model)
- Edwardsiella ictaluri (strain 93-146): pth, Peptidyl-tRNA hydrolase (C5B806; by sequence model)
- Ehrlichia canis (strain Jake): pth, Peptidyl-tRNA hydrolase (Q3YT13; by sequence model)
- Ehrlichia chaffeensis (strain ATCC CRL-10679 / Arkansas): pth, Peptidyl-tRNA hydrolase (Q2GHW4; by sequence model)
- Ehrlichia ruminantium (strain Gardel): pth, Peptidyl-tRNA hydrolase (Q5FFA3; by sequence model)
- Ehrlichia ruminantium (strain Welgevonden): pth, Peptidyl-tRNA hydrolase (Q5HC85; by sequence model)
- Ehrlichia sennetsu (strain ATCC VR-367 / Miyayama) (Neorickettsia sennetsu): pth, Peptidyl-tRNA hydrolase (Q2GE99; by sequence model)
- Elusimicrobium minutum (strain Pei191): pth, Peptidyl-tRNA hydrolase (B2KE94; by sequence model)
- Enterobacter sp. (strain 638): pth, Peptidyl-tRNA hydrolase (A4WBD3; by sequence model)
- Enterococcus faecalis (strain ATCC 700802 / V583): pth, Peptidyl-tRNA hydrolase (Q839C0; by sequence model)
- Erwinia tasmaniensis (strain DSM 17950 / CFBP 7177 / CIP 109463 / NCPPB 4357 / Et1/99): pth, Peptidyl-tRNA hydrolase (B2VEI9; by sequence model)
- Erythrobacter litoralis (strain HTCC2594): pth, Peptidyl-tRNA hydrolase (Q2NAN2; by sequence model)
- Escherichia coli (strain 55989 / EAEC): pth, Peptidyl-tRNA hydrolase (B7LGW4; by sequence model)
- Escherichia coli (strain ATCC 8739 / DSM 1576 / NBRC 3972 / NCIMB 8545 / WDCM 00012 / Crooks): pth, Peptidyl-tRNA hydrolase (B1IU89; by sequence model)
